Candidate Homo sapiens genes, from OCR of the figure and alias matching: NOS3, ENO4, CAV3, TGFBI, CSAD, TTN, NOS1, NOS2, CACNA1C

Caption: Caveolae behaves as a physical and biological signaling hub in the cardiomyocyte controlling NO-mediated signaling cascades through Cav-3 (in cardiomyocyte) as eNOS repressor. During the muscle fiber stretching, potential conformational changes in Cav3 transmembrane domain (TMD) and caveolin scaffolding domain (CSD) results in the release of eNOS. In addition, the transient increase in intracellular Ca2+ concentration (partially mediated by Cav1.2, also controlled by Cav-3) activates the Ca2+-Calmodulin complex, an allosteric competitor of Cav-3-eNOS complex, promoting eNOS dislocation and its subsequent activation. NO inhibits mitochondrial complex IV leading to a reduction in O2 consumption, oxidative phosphorylation, and ATP synthesis. In addition, NO inhibits Cav1.2 channel and attenuates b1-Adrenergic receptor-mediated Cav1.2 activation, reducing [Ca2+]I, resulting in a final effect of sarcomere relaxation. Diabetes Scenario 1. Diabetes impairs Cav-3 caveolar localization, altering caveolae ultrastructure, stability, and cholesterol and Cav3 content, impairing cardiomyocyte Cav-3-dependent signaling, like Cav1.2 inward Ca2+ currents modulation. Caveolae cholesterol content reduction increases molecular freedom degrees, triggering Cav-3 conformational changes that release eNOS, leaving it in a constant active state that will produce a persistent sarcomere relaxed state and poor contractility force, compromising the cardiac function. Diabetes Scenario 2. Diabetes results in Cav-3 localization shift from caveolae to non-caveolar cardiomyocyte membrane. Non-caveolar Cav-3 localization presents significant biophysical differences compared with caveolae, together with a different signaling molecules and receptors landscape. This condition may favor Cav-3-eNOS complexes, inhibiting NO signaling in the diabetic cardiomyocyte. In the absence of NO relaxation signal and impaired Cav-3-Integrin b1D mechanotransduction system, the sarcomere contraction force opposes the cardiomyocyte stretching, producing fiber damage (113, 114, 262–265)
Paper: Role of Membrane Microdomains in Cardiac Protection: Strategies for Diabetic Cardiomyopathy. Alice E. Zemljic-Harpf, et al. Am J Physiol Heart Circ Physiol. 2025 Aug 01;329(2). PMC12338596, F2
Pathway figure: Caveolae-associated eNOS signaling pathway mechanism in health and diabetes. Health Scenario
